Drug: Fedrilate (INN)
KEGG drug D07389
Also called: Gotas binelli (TN)

[Properties]
Formula: C20H29NO4
Exact mass: 347.2097
Mol weight: 347.45

[Efficacy]
Antitussive

[Classification]
Anatomical Therapeutic Chemical (ATC) classification > R RESPIRATORY SYSTEM > R05 COUGH AND COLD PREPARATIONS > R05D COUGH SUPPRESSANTS, EXCL. COMBINATIONS WITH EXPECTORANTS > R05DB Other cough suppressants > R05DB14 Fedrilate

[Comment]
ATC code: R05DB14

[Cross-references]
CAS: 23271-74-1
PubChem: 51091725
LigandBox: D07389
J-GLOBAL: J20.333E
